LSEC and KC signaling pathways in 3DHLK systems
Transcriptomic Analysis of Hepatic Cells in Multicellular Organotypic Liver Models. Allison N. Tegge, et al. Sci Rep. 2018;8:11306. PMC6063915, Figure 3

LSEC and KC signaling pathways in 3DHLK systems. (a) Pathway diagram of transcytosis of cholesterol in LSECs. (b) FXR-dependent feedback mechanisms involved in regulation of bile acid biosynthesis. Interactions represent both the positive feedback mechanism through Ppara and the negative feedback mechanism through SHP. Proteins highlighted in pink are up-regulated in LSECs in the 3DHLK model. (c) Fatty Acid Degradation and beta-oxidation pathway. Genes highlighted in pink were up-regulated in the LSECs in the 3DHLK model. (d) Diagram of the FC-ε RI Signaling Pathway. Proteins shown in blue are down-regulated in Kupffer cells from the 3DHLK model.

Text mining of the figure suggests these Homo sapiens genes: ACSL5, ACSL3, ACSL4, ACSL6, PCSK9, ACOX1, ACADS, ACADM, LDLR, EHHADH, DHCR24, HMGCR, HADH, FDFT1, ACAT1, ACAT2, ACAA2, APOE, PPARA, CYP7A1, CYP27A1, GAB2, CYP8B1, FCER1A
